GbdR GbdR ; glycine betaine- and dimethylglycine-responsive regulator (gbdR, PA5380); also called gbdR

Organism: Pseudomonas aeruginosa PAO1
Location: Cytoplasmic
General function: positive regulation of cellular amino acid metabolic process, positive regulation of phospholipase activity, positive regulation of phosphatase activity, regulation of transcription, DNA-templated, regulation of transcription, DNA-templated, glycine betaine catabolic process, positive regulation of phosphatase activity, positive regulation of cellular amino acid metabolic process, positive regulation of catabolic process
Specific function: sequence-specific DNA binding transcription factor activity, sequence-specific DNA binding, DNA binding

Gene Ontology
Function: sequence-specific DNA binding transcription factor activity; sequence-specific DNA binding; DNA binding
Process: positive regulation of cellular amino acid metabolic process; positive regulation of phospholipase activity; positive regulation of phosphatase activity; regulation of transcription, DNA-templated; regulation of transcription, DNA-templated; glycine betaine catabolic process; positive regulation of phosphatase activity; positive regulation of cellular amino acid metabolic process; positive regulation of catabolic process